Organism: Buchnera aphidicola subsp. Schizaphis graminum (strain Sg)

Sub-pathway: 7,8-dihydroneopterin triphosphate from GTP
Step 1 of 1: GTP cyclohydrolase 1, gene folE (BUsg_129), UniProt Q8KA05, EC 3.5.4.16
  GTP + H2O = 7,8-dihydroneopterin 3'-triphosphate + formate + H(+) [RHEA:17473]
  Evidence for the pathway: by sequence model

Pathway: 7,8-dihydroneopterin triphosphate biosynthesis (cofactor biosynthesis) in Buchnera aphidicola subsp. Schizaphis graminum (strain Sg).
